a ResA protein with reduced cysteine residues (cpd48936) in ModelSEED biochemistry

formula C10H15N4O4R4S2, charge 1; SMILES *[NH2+]C(CS)C(=O)NC(*)C(=O)NC(*)C(=O)NC(CS)C(*)=O

MetaCyc Reduced-ResA-Proteins

Formed in:
- Apocytochromes-c + a ResA protein with an internal disulfide bridge <=> an apo-[c-type cytochrome] with a dislufide bridge + a ResA protein with reduced cysteine residues (rxn57471)
Consumed in:
- Ox-Thioredoxin + a ResA protein with reduced cysteine residues <=> Red-Thioredoxin + a ResA protein with an internal disulfide bridge (rxn57339)